Nucleotide salvage pathway: steps and enzymes across species

Class: Nucleotide metabolism. Curated in 3 organisms.

Members:
- Nucleoside deoxyribosyltransferase (EC 2.4.2.6), 3 proteins: 2-deoxy-D-ribosyl-base(1) + base(2) = 2-deoxy-D-ribosyl-base(2) + base(1).
